Viral inhibitors of the PKR pathway
Double-stranded RNA-activated protein kinase mediates  virus-induced apoptosis: A new role for an old actor. Randal J. Kaufman. Proc Natl Acad Sci U S A. 1999 Oct 12;96(21):11693-11695. PMC33789, F1

Viral inhibitors of the PKR pathway. PKR is depicted as a monomer with a kinase domain (KD) and two dsRNA binding domains (RBD) bound to the 60S ribosomal subunit. The binding of dsRNA induces a conformational change to promote PKR dimerization, autophosphorylation, and activation of the eIF-2α kinase activity. Activated PKR also leads to activation of NF-κB, p53, and IFN regulatory factor 1 (IRF1). Viral inhibitors that act through different mechanisms are depicted. Adenovirus VA RNAs, Epstein–Barr virus EBER RNAs, and HIV transactivator responsive region TAR RNA bind and inhibit PKR and presumably displace PKR from the ribosome. Numerous viral proteins, such as vaccinia virus E3L, influenza virus NS1, and reovirus σ3 bind and sequester dsRNA, thereby preventing activation by dsRNA. Vaccinia virus K3L and HIV trans-activating transcriptional activator Tat act to inhibit PKR binding to eIF-2α. Protein phosphatase PP1 dephosphorylates phosphorylated eIF-2α as well as phosphorylated PKR. Herpes simplex virus 1 encodes a protein γ32.5 that facilitates activation of PP1. Hepatitis C virus nonstructural protein NS5A prevents PKR dimerization. In addition, influenza virus activates a cellular inhibitor P58IPK that also inhibits PKR dimerization. Poliovirus induces PKR degradation. (See ref. and references therein). met represents initiator methionyl tRNA, and AUG represents the initiator codon.
